# Colorectal cancer
KEGG reference pathway map05210
Class: Human Diseases > Cancer: specific types

Colorectal cancer (CRC) is the second largest cause of cancer-related deaths in Western countries. CRC arises from the colorectal epithelium as a result of the accumulation of genetic alterations in defined oncogenes and tumour suppressor genes (TSG). Two major mechanisms of genomic instability have been identified in sporadic CRC progression. The first, known as chromosomal instability (CIN), results from a series of genetic changes that involve the activation of oncogenes such as K-ras and inactivation of TSG such as p53, DCC/Smad4, and APC. The second, known as microsatellite instability (MSI), results from inactivation of the DNA mismatch repair genes MLH1 and/or MSH2 by hypermethylation of their promoter, and secondary mutation of genes with coding microsatellites, such as transforming growth factor receptor II (TGF-RII) and BAX. Hereditary syndromes have germline mutations in specific genes (mutation in the tumour suppressor gene APC on chromosome 5q in FAP, mutated DNA mismatch repair genes in HNPCC).

[Interactions and regulation]
GSK3B has lost its interaction with CTNNB1.
CTNNB1 activates TCF7 group (TCF7, TCF7L1, TCF7L2, LEF1).
TCF7 group induces expression of BIRC5, MYC and CCND1.
KRAS activates PIK3CA_B_D/PIK3R1_2_3, BRAF/RAF1/ARAF and RALGDS.
PIK3CA_B_D/PIK3R1_2_3 activates AKT.
AKT phosphorylates GSK3B, BAD and CASP9.
BRAF/RAF1/ARAF phosphorylates MAP2K1/MAP2K2.
MAP2K1/MAP2K2 phosphorylates ERK.
ERK phosphorylates JUN, FOS and MYC.
MYC induces expression of CCND1.
FOS induces expression of CCND1.
JUN induces expression of CCND1.
RALGDS activates RALA/RALB.
RALA/RALB activates RAC1 group (RAC1, RAC2, RAC3, RHOA).
RAC1 group activates JNK.
The complex of TGFBR1 + TGFBR2 has lost its interaction with SMAD2/SMAD3.
SMAD2/SMAD3 binds SMAD4.
CASP3 activates DCC.
DCC has lost its interaction with the complex of CASP9 + APPL1.
The complex of CASP9 + APPL1 has lost its interaction with CASP3.
BAX inhibits BCL2.
EGF activates EGFR.
EGFR activates GRB2.
EGFR indirectly activates PIK3CA_B_D/PIK3R1_2_3.
GRB2 activates SOS.
SOS activates HRAS/KRAS/NRAS.
HRAS/KRAS/NRAS activates BRAF/RAF1/ARAF.
BRAF/RAF1/ARAF activates MAP2K1/MAP2K2 by phosphorylation.
MAP2K1/MAP2K2 activates ERK by phosphorylation.
PIK3CA_B_D/PIK3R1_2_3 activates Phosphatidylinositol-3,4,5-trisphosphate.
Phosphatidylinositol-3,4,5-trisphosphate activates AKT.
AKT activates MTOR.
MTOR activates RPS6KB.
PMAIP1 inhibits BCL2.
BCL2L11 inhibits BCL2.
BAD inhibits BCL2.
BBC3 inhibits BCL2.
TP53 has lost its interaction with CDKN1A, GADD45, BAX, BAK, DDB2 and POLK.
TGFA activates EGFR.
EREG activates EGFR.
AREG activates EGFR.

[Orthologs on the map]
phosphatidylinositol-4,5-bisphosphate 3-kinase catalytic subunit alpha/beta/delta (PIK3CA_B_D, K00922) [EC 2.7.1.153]: human PIK3CA, PIK3CB, PIK3CD, PIK3CG
adenomatosis polyposis coli protein (APC, K02085): human APC2, APC
catenin beta 1 (CTNNB1, K02105): human CTNNB1
axin 1 (AXIN1, K02157): human AXIN1
Bcl-2-antagonist of cell death (BAD, K02158): human BAD
apoptosis regulator BAX (BAX, K02159): human BAX
apoptosis regulator Bcl-2 (BCL2, K02161): human BCL2
caspase 3 (CASP3, K02187) [EC 3.4.22.56]: human CASP3
transcription factor 7 (TCF7, TCF-1, K02620): human TCF7
phosphoinositide-3-kinase regulatory subunit alpha/beta/delta (PIK3R1_2_3, K02649): human P3R3URF-PIK3R3, PIK3R5, PIK3R1, PIK3R2, PIK3R3
GTPase HRas (HRAS, K02833): human HRAS
glycogen synthase kinase 3 beta (GSK3B, K03083) [EC 2.7.11.26]: human GSK3B
son of sevenless (SOS, K03099): human SOS1, SOS2; budding yeast CDC25
DNA polymerase kappa (POLK, K03511) [EC 2.7.7.7]: human POLK
epidermal growth factor (EGF, K04357): human EGF
epidermal growth factor receptor (EGFR, ERBB1, K04361) [EC 2.7.10.1]: human EGFR
growth factor receptor-bound protein 2 (GRB2, K04364): human GRB2
B-Raf proto-oncogene serine/threonine-protein kinase (BRAF, K04365) [EC 2.7.11.1]: human BRAF
RAF proto-oncogene serine/threonine-protein kinase (RAF1, K04366) [EC 2.7.11.1]: human RAF1
mitogen-activated protein kinase kinase 1 (MAP2K1, MEK1, K04368) [EC 2.7.12.2]: human MAP2K1
mitogen-activated protein kinase kinase 2 (MAP2K2, MEK2, K04369) [EC 2.7.12.2]: human MAP2K2
mitogen-activated protein kinase 1/3 (ERK, MAPK1_3, K04371) [EC 2.7.11.24]: human MAPK1, MAPK3; budding yeast FUS3, KSS1
Myc proto-oncogene protein (MYC, K04377): human MYC
proto-oncogene protein c-fos (FOS, K04379): human FOS
axin 2 (AXIN2, K04385): human AXIN2
TGF-beta receptor type-2 (TGFBR2, K04388) [EC 2.7.11.30]: human TGFBR2
Ras-related C3 botulinum toxin substrate 1 (RAC1, K04392): human RAC1
caspase 9 (CASP9, K04399) [EC 3.4.22.62]: human CASP9
growth arrest and DNA-damage-inducible protein (GADD45, K04402): human GADD45G, GADD45A, GADD45B
mitogen-activated protein kinase 8/9/10 (c-Jun N-terminal kinase) (JNK, K04440) [EC 2.7.11.24]: human MAPK8, MAPK9, MAPK10
transcription factor AP-1 (JUN, K04448): human JUN
tumor protein p53 (TP53, P53, K04451): human TP53
RAC serine/threonine-protein kinase (AKT, K04456) [EC 2.7.11.1]: human AKT3, AKT1, AKT2
transcription factor 7-like 1 (TCF7L1, K04490): human TCF7L1
transcription factor 7-like 2 (TCF7L2, K04491): human TCF7L2
lymphoid enhancer-binding factor 1 (LEF1, K04492): human LEF1
mothers against decapentaplegic homolog 2 (SMAD2, K04500): human SMAD2, SMAD3
mothers against decapentaplegic homolog 4 (SMAD4, K04501): human SMAD4
G1/S-specific cyclin-D1 (CCND1, K04503): human CCND1
Ras homolog gene family, member A (RHOA, K04513): human RHOA; budding yeast RHO1
TGF-beta receptor type-1 (TGFBR1, ALK5, K04674) [EC 2.7.11.30]: human TGFBR1
ribosomal protein S6 kinase beta (RPS6KB, K04688) [EC 2.7.11.1]: human RPS6KB1, RPS6KB2
cyclin-dependent kinase inhibitor 1A (CDKN1A, P21, K06625): human CDKN1A
deleted in colorectal carcinoma (DCC, K06765): human DCC
serine/threonine-protein kinase mTOR (MTOR, FRAP, K07203) [EC 2.7.11.1]: human MTOR; budding yeast TOR1, TOR2
GTPase KRas (KRAS, KRAS2, K07827): human KRAS; budding yeast RAS2, RAS1
GTPase NRas (NRAS, K07828): human NRAS
Ras-related protein Ral-A (RALA, K07834): human RALA
Ras-related protein Ral-B (RALB, K07835): human RALB
Ras-related C3 botulinum toxin substrate 2 (RAC2, K07860): human RAC2
Ras-related C3 botulinum toxin substrate 3 (RAC3, K07861): human RAC3
baculoviral IAP repeat-containing protein 5 (BIRC5, K08731): human BIRC5
ral guanine nucleotide dissociation stimulator (RALGDS, K08732): human RALGDS
DCC-interacting protein 13 alpha (APPL1, DIP13A, K08733): human APPL1
DNA mismatch repair protein MLH1 (MLH1, K08734): human MLH1; budding yeast MLH1
DNA mismatch repair protein MSH2 (MSH2, K08735): human MSH2; budding yeast MSH2
DNA mismatch repair protein MSH3 (MSH3, K08736): human MSH3; budding yeast MSH3
DNA mismatch repair protein MSH6 (MSH6, K08737): human MSH6; budding yeast MSH6
cytochrome c (CYC, K08738): human CYCS; budding yeast CYC7, CYC1
transforming growth factor, alpha (TGFA, K08774): human TGFA
A-Raf proto-oncogene serine/threonine-protein kinase (ARAF, ARAF1, K08845) [EC 2.7.11.1]: human ARAF
amphiregulin (AREG, K09782): human AREG, AREGB
epiregulin (EREG, K09784): human EREG
phorbol-12-myristate-13-acetate-induced protein 1 (PMAIP1, NOXA, K10131): human PMAIP1
Bcl-2-binding component 3 (BBC3, PUMA, K10132): human BBC3
DNA damage-binding protein 2 (DDB2, K10140): human DDB2
transforming growth factor beta-1 (TGFB1, K13375): human TGFB1
transforming growth factor beta-2 (TGFB2, K13376): human TGFB2
transforming growth factor beta-3 (TGFB3, K13377): human TGFB3
Bcl-2 homologous antagonist/killer (BAK, BAK1, K14021): human BAK1
Bcl-2-like protein 11 (BCL2L11, BIM, K16341): human BCL2L11
mothers against decapentaplegic homolog 3 (SMAD3, K23605): human SMAD3

[Compounds]
Phosphatidylinositol-3,4,5-trisphosphate (C05981)

[Network elements (human)]
Mutation-activated KRAS/NRAS to ERK signaling pathway (N00012)
Mutation-activated KRAS/NRAS to PI3K signaling pathway (N00032)
EGFR-overexpression to RAS-ERK signaling pathway (N00041)
EGFR-overexpression to PI3K signaling pathway (N00042)
Mutation-inactivated APC to Wnt signaling pathway (N00057)
Mutation-activated CTNNB1 to Wnt signaling pathway (N00058)
Mutation-inactivated TGFBR2 to TGF-beta signaling pathway (N00064)
Mutation-inactivated SMAD2 to TGF-beta signaling pathway (N00065)
Mutation-inactivated BAX to apoptotic pathway (N00099)
Loss of DCC to DCC-apoptotic pathway (N00102)
Mutation-activated KRAS to RalGDS signaling pathway (N00104)
Mutation-inactivated TP53 to transcription (N00115)
TGFA-overexpression to RAS-ERK signaling pathway (N00230)
TGFA-overexpression to PI3K signaling pathway (N00232)
EGF-overexpression to RAS-ERK signaling pathway (N00276)
EREG-overexpression to RAS-ERK signaling pathway (N00278)
AREG-overexpression to RAS-ERK signaling pathway (N00280)
EGF-overexpression to PI3K signaling pathway (N00281)
EREG-overexpression to PI3K signaling pathway (N00283)
AREG-overexpression to PI3K signaling pathway (N00285)

[Diseases]
Colorectal cancer (H00020)

[Related pathways]
MAPK signaling pathway (map04010)
ErbB signaling pathway (map04012)
Cell cycle (map04110)
p53 signaling pathway (map04115)
mTOR signaling pathway (map04150)
PI3K-Akt signaling pathway (map04151)
Apoptosis (map04210)
Wnt signaling pathway (map04310)
TGF-beta signaling pathway (map04350)

[References]
Grady WM. Genomic instability and colon cancer. Cancer Metastasis Rev 23:11-27 (2004) doi:10.1023/A:1025861527711
Soreide K et al. Microsatellite instability in colorectal cancer. Br J Surg 93:395-406 (2006) doi:10.1002/bjs.5328
Anwar S et al. Hereditary non-polyposis colorectal cancer: an updated review. Eur J Surg Oncol 26:635-45 (2000) doi:10.1053/ejso.2000.0974
Takayama T et al. Colorectal cancer: genetics of development and metastasis. J Gastroenterol 41:185-92 (2006) doi:10.1007/s00535-006-1801-6
Lynch HT and de la Chapelle A. Hereditary colorectal cancer. N Engl J Med 348:919-32 (2003) doi:10.1056/NEJMra012242
Rajagopalan H et al. The significance of unstable chromosomes in colorectal cancer. Nat Rev Cancer 3:695-701 (2003) doi:10.1038/nrc1165
Behrens J. Cadherins and catenins: role in signal transduction and tumor progression. Cancer Metastasis Rev 18:15-30 (1999) doi:10.1023/A:1006200102166
Behrens J. The role of the Wnt signalling pathway in colorectal tumorigenesis. Biochem Soc Trans 33:672-5 (2005) doi:10.1042/BST0330672
Behrens J and Lustig B. The Wnt connection to tumorigenesis. Int J Dev Biol 48:477-87 (2004) doi:10.1387/ijdb.041815jb
Polakis P. The adenomatous polyposis coli (APC) tumor suppressor. Biochim Biophys Acta 1332:F127-47 (1997) PMID:9196022
Janssen KP. Murine models of colorectal cancer: studying the role of oncogenic K-ras. Cell Mol Life Sci 60:495-506 (2003) doi:10.1007/s000180300041
Adjei AA. Blocking oncogenic Ras signaling for cancer therapy. J Natl Cancer Inst 93:1062-74 (2001) doi:10.1093/jnci/93.14.1062
Arakawa H. Netrin-1 and its receptors in tumorigenesis. Nat Rev Cancer 4:978-87 (2004) doi:10.1038/nrc1504
Mehlen P and Fearon ER. Role of the dependence receptor DCC in colorectal cancer pathogenesis. J Clin Oncol 22:3420-8 (2004) doi:10.1200/JCO.2004.02.019
Peltomaki P. DNA mismatch repair and cancer. Mutat Res 488:77-85 (2001) doi:10.1016/S1383-5742(00)00058-2
Li F et al. TGF-beta signaling in colon cancer cells. World J Surg 29:306-11 (2005) doi:10.1007/s00268-004-7813-6
Roman C et al. TGF-beta and colorectal carcinogenesis.
Watson AJ. An overview of apoptosis and the prevention of colorectal cancer. Crit Rev Oncol Hematol 57:107-21 (2006) doi:10.1016/j.critrevonc.2005.06.005
Watson AJ. Apoptosis and colorectal cancer. Gut 53:1701-9 (2004) doi:10.1136/gut.2004.052704
Houlston RS. What we could do now: molecular pathology of colorectal cancer. Mol Pathol 54:206-14 (2001) doi:10.1136/mp.54.4.206
Hector S and Prehn JH. Apoptosis signaling proteins as prognostic biomarkers in colorectal cancer: a review. Biochim Biophys Acta 1795:117-29 (2009) doi:10.1016/j.bbcan.2008.12.002
Karnoub AE and Weinberg RA. Ras oncogenes: split personalities. Nat Rev Mol Cell Biol 9:517-31 (2008) doi:10.1038/nrm2438
Wang D et al. The Crosstalk of PTGS2 and EGF Signaling Pathways in Colorectal Cancer. Cancers (Basel) 3:3894-908 (2011) doi:10.3390/cancers3043894
Dasari A and Messersmith WA. New strategies in colorectal cancer: biomarkers of response to epidermal growth factor receptor monoclonal antibodies and potential therapeutic targets in phosphoinositide 3-kinase and mitogen-activated protein kinase pathways. Clin Cancer Res 16:3811-8 (2010) doi:10.1158/1078-0432.CCR-09-2283
Hutchinson RA et al. Epidermal growth factor receptor immunohistochemistry: new opportunities in metastatic colorectal cancer. J Transl Med 13:217 (2015) doi:10.1186/s12967-015-0531-z
PubMed ids linked to this entry: 10505543, 11078609, 11170304, 11223406, 11459867, 11477132, 12621137, 12737309, 12951588, 15000146, 15310786, 15349822, 15479695, 15573119, 15711891, 16042571, 16326109, 16555243, 16699851, 18568040, 19167459, 20554751, 24213116, 26149458, 9196022
